Reaction class: C1a-C2a:*-*:C5a-C2c; C5a-C2c:*-*:C1a+C6a+O5a-C2a+C6a+O2a; O5a-O2a:*-C1y:C5a-C2c
KEGG reaction class RC02148 (atom-type changes at the reaction centre, the different atoms and the matched atoms)

Substrate-product pairs
- Pyruvate / Chorismate
- Pyruvate / Isochorismate
- Pyruvate / 4-Amino-4-deoxychorismate
- Pyruvate / 2-Succinyl-5-enolpyruvyl-6-hydroxy-3-cyclohexene-1-carboxylate

Reactions
- Chorismate + Ammonia <=> Anthranilate + Pyruvate + H2O (R00985)
- Chorismate + L-Glutamine <=> Anthranilate + Pyruvate + L-Glutamate (R00986)
- 4-Hydroxybenzoate + Pyruvate <=> Chorismate (R01302)
- Isochorismate + H2O <=> (2S,3S)-2,3-Dihydro-2,3-dihydroxybenzoate + Pyruvate (R03037)
- 4-Amino-4-deoxychorismate <=> 4-Aminobenzoate + Pyruvate (R05553)
- Isochorismate <=> Salicylate + Pyruvate (R06602)
- Chorismate <=> Salicylate + Pyruvate (R06603)
- 2-Succinyl-5-enolpyruvyl-6-hydroxy-3-cyclohexene-1-carboxylate <=> (1R,6R)-6-Hydroxy-2-succinylcyclohexa-2,4-diene-1-carboxylate + Pyruvate (R08166)
- Chorismate + H2O <=> (4R,5R)-4,5-Dihydroxycyclohexa-1(6),2-diene-1-carboxylate + Pyruvate (R10583)
- Chorismate <=> 3-Hydroxybenzoate + Pyruvate (R10597)

Orthologs
- bifunctional isochorismate lyase / aryl carrier protein [EC:3.3.2.1 6.3.2.14] (K01252)
- anthranilate synthase / indole-3-glycerol phosphate synthase [EC:4.1.3.27 4.1.1.48] (K01656)
- anthranilate synthase component I [EC:4.1.3.27] (K01657)
- anthranilate synthase component II [EC:4.1.3.27] (K01658)
- 4-amino-4-deoxychorismate lyase [EC:4.1.3.38] (K02619)
- chorismate lyase [EC:4.1.3.40] (K03181)
- para-aminobenzoate synthetase / 4-amino-4-deoxychorismate lyase [EC:2.6.1.85 4.1.3.38] (K03342)
- salicylate synthetase [EC:5.4.4.2 4.2.99.21] (K04781)
- isochorismate pyruvate lyase [EC:4.2.99.21] (K04782)
- 2-succinyl-6-hydroxy-2,4-cyclohexadiene-1-carboxylate synthase [EC:4.2.99.20] (K08680)
- anthranilate synthase/phosphoribosyltransferase [EC:4.1.3.27 2.4.2.18] (K13497)
- anthranilate synthase / indole-3-glycerol phosphate synthase / phosphoribosylanthranilate isomerase [EC:4.1.3.27 4.1.1.48 5.3.1.24] (K13501)
- anthranilate synthase [EC:4.1.3.27] (K13503)
- isochorismate synthase / 2-succinyl-5-enolpyruvyl-6-hydroxy-3-cyclohexene-1-carboxylate synthase / 2-succinyl-6-hydroxy-2,4-cyclohexadiene-1-carboxylate synthase / o-succinylbenzoate synthase [EC:5.4.4.2 2.2.1.9 4.2.99.20 4.2.1.113] (K14759)
- chorismatase [EC:3.3.2.13] (K18239)
- chorismate lyase / 3-hydroxybenzoate synthase [EC:4.1.3.40 4.1.3.45] (K18240)
- 4-amino-4-deoxychorismate lyase [EC:4.1.3.38] (K18482)
